SynGO synapse annotation of Stx3
GO-CAM causal activity model. Organism: Mus musculus.
Rationale: Fig.1: "Postsynaptic Syntaxin-3 Is Required for Surface AMPAR Delivery during LTP" The KD of STX3 (but not of STX1 or STX4) prevents the LTP related increase of AMPARs in the postsynaptic membrane (controlled by rescue with OE of STX3). There results are combined (by the authors; author intent) with the prior knowledge of the function of STX3 as a plasma membrane SNARE. Fig.3: "Binding of Complexin to Stx-3 Is Required for LTP" A mutant protein of Stx-3 that is unable to bind complexin (Stx-3/4) and one that is unable to bind Munc-18 prevents LTP in hippocampal slices.. Experimental description: - Dissociated cultures: "Dissociated hippocampal cultures were prepared from newborn C57BL/6 mice" - Slice recordings: "CD1 (Charles River) mice (8-12 g) were prepared for stereotactic injection using standard procedures approved..." - Species of the overexpressed protein is not stated in the manuscript. - Annotation to mouse species is made based on the shRNA experiments in mouse neurons.
Gene products: Stx3

Annotated activities:
1. activity of Stx3 [RNAi, cell-based assay, confocal microscopy, over expression analysis, patch-clamp recording: PMID 23395379]
   part of: modulation of chemical synaptic transmission (occurs in glutamatergic synapse (part of hippocampal formation)) [PMID 23395379]